Clofazimine (JAN/USP/INN)
KEGG drug D00278
Also called: Lamprene (TN)

Properties
- Formula: C27H22Cl2N4
- Exact mass: 472.1222
- Mol weight: 473.39

Efficacy
- Antibacterial (leprostatic)

Classification
- Anatomical Therapeutic Chemical (ATC) classification > J ANTIINFECTIVES FOR SYSTEMIC USE > J04 ANTIMYCOBACTERIALS > J04B DRUGS FOR TREATMENT OF LEPRA > J04BA Drugs for treatment of lepra > J04BA01 Clofazimine
- Therapeutic category of drugs in Japan > 6  Agents against pathologic organisms and parasites > 62  Chemotherapeutics > 623  Leprostatics > 6239  Others
- Antimicrobials > Antibacterials > Nucleic acid synthesis inhibitor > DNA replication inhibitor
- Antimicrobials abbreviations > Antibacterials > Nucleic acid synthesis inhibitor > DNA replication inhibitor

Comment
- Same as: C06915
- Therapeutic category: 6239
- ATC code: J04BA01
- Product: D00278<JP>

Cross-references
- CAS: 2030-63-9
- PubChem: 7847344
- ChEBI: 3749
- LigandBox: D00278
- J-GLOBAL: J9.543E
